Glycine and Serine Metabolism in Escherichia coli 042
Subsystem of iEC042_1314, a genome-scale metabolic model of Escherichia coli 042. It holds 13 reactions and 13 genes.

reaction | equation | compartment | EC | gene rule | PMID
D-serine dehydrogenase | NADP+ + D-Serine ⇌ 2-Aminomalonate semialdehyde + H+ + NADPH | cytosol | - | ydfG [EC042_1671] | -
L-serine dehydrogenase | NADP+ + L-Serine ⇌ 2-Aminomalonate semialdehyde + H+ + NADPH | cytosol | 1.1.1.276 | ydfG [EC042_1671] | -
Glycerate kinase | ATP + (R)-Glycerate → D-Glycerate 2-phosphate + ADP + H+ | cytosol | 2.7.1.31, 2.7.1.165 | garK [EC042_3414] | -
N-methyltryptophan oxidase | N-Methyltryptophan + H2O + O2 → Formaldehyde + Hydrogen peroxide + L-Tryptophan | cytosol | 1.5.3.2 | solA [EC042_1126] | -
Phosphoglycerate dehydrogenase | 3-Phospho-D-glycerate + NAD+ → 3-Phosphohydroxypyruvate + H+ + NADH | cytosol | 1.1.1.95 | serA [EC042_3123] | -
Phosphoserine transaminase | 3-Phosphohydroxypyruvate + L-Glutamate → 2-Oxoglutarate + O-Phospho-L-serine | cytosol | 2.6.1.52 | serC [EC042_0997] | -
Phosphoserine phosphatase (L-serine) | H2O + O-Phospho-L-serine → Phosphate + L-Serine | cytosol | 3.1.3.3 | serB [EC042_4885] | -
Glycine hydroxymethyltransferase, reversible | L-Serine + 5,6,7,8-Tetrahydrofolate ⇌ Glycine + H2O + 5,10-Methylenetetrahydrofolate | cytosol | 2.1.2.1 | glyA [EC042_2755] | -
Glycine C-acetyltransferase | Acetyl-CoA + Glycine ⇌ L-2-Amino-3-oxobutanoate + CoA | cytosol | 2.3.1.29, 2.3.1.37 | kbl [EC042_3927] | -
L-serine deaminase | L-Serine → Ammonium + Pyruvate | cytosol | 4.3.1.15, 4.3.1.19, 4.3.1.17 | sdaB [EC042_2995] or sdaA [EC042_1979] or sdaA [EC042_1979] or tnaA [EC042_4065] | -
Phospho-L-serine phosphatase (periplasmic) | H2O + O-Phospho-L-serine → Phosphate + L-Serine | periplasm | 3.1.3.3 | aphA [EC042_4424] | -
Sarcosine oxidase | H2O + O2 + Sarcosine → Formaldehyde + Glycine + Hydrogen peroxide | cytosol | 1.5.3.1 | solA [EC042_1126] | -
L-threonine dehydrogenase | NAD+ + L-Threonine → L-2-Amino-3-oxobutanoate + H+ + NADH | cytosol | 1.1.1.103 | tdh [EC042_3926] | -